Reaction: N-acetyl-alpha-D-glucosamine 1-phosphate (MNXM1105798) + N-acetyl-D-glucosamine (MNXM1105935) = N,N'-diacetylchitobiose (MNXM1106005) + phosphate (MNXM9)
Mass and charge balanced.
Compounds:
- N-acetyl-alpha-D-glucosamine 1-phosphate (MNXM1105798; chebi:57776), C8H14NO9P, charge -2, SMILES CC(=O)N[C@H]1[C@@H](OP(=O)([O-])[O-])O[C@H](CO)[C@@H](O)[C@@H]1O
- N-acetyl-D-glucosamine (MNXM1105935; chebi:506227), C8H15NO6, charge 0, SMILES CC(=O)N[C@H]1C(O)O[C@H](CO)[C@@H](O)[C@@H]1O
- N,N'-diacetylchitobiose (MNXM1106005; chebi:28681), C16H28N2O11, charge 0, SMILES CC(=O)N[C@H]1[C@H](O[C@H]2[C@H](O)[C@@H](NC(C)=O)C(O)O[C@@H]2CO)O[C@H](CO)[C@@H](O)[C@@H]1O
- phosphate (MNXM9; chebi:43474), HO4P, charge -2, SMILES [H]OP(=O)([O-])[O-]

The same reaction in each source database:
- KEGG: Chitobiose + Orthophosphate <=> N-Acetyl-D-glucosamine + N-Acetyl-alpha-D-glucosamine 1-phosphate
- MetaCyc: N,N'-diacetylchitobiose + phosphate <=> N-acetyl-alpha-D-glucosamine 1-phosphate + N-acetyl-D-glucosamine
- Rhea: N,N'-diacetylchitobiose + phosphate = N-acetyl-alpha-D-glucosamine 1-phosphate + N-acetyl-D-glucosamine
- ModelSEED: Phosphate + Chitobiose = N-Acetyl-D-glucosamine + N-Acetyl-alpha-D-glucosamine 1-phosphate

Names: N,N'-diacetylchitobiose:phosphate N-acetyl-D-glucosaminyltransferase; N,N'-diacetylchitobiose phosphorylase; R09942; RXN-12627.c
EC numbers: 2.4.1.280 (N,N'-diacetylchitobiose phosphorylase)
Source identifiers: KEGG R09942, MetaCyc RXN-12627, Rhea 32527, ModelSEED rxn16784, ModelSEED rxn23058
MetaNetX MNXR113339
